Csmd1 (MGI:MGI:2137383)
Organism: Mus musculus
Type: Gene Ontology causal activity model

Annotated activities:
- Csmd1 acts causally upstream of or within glucose homeostasis [mutant phenotype: PMID 24244513]
- Csmd1 has no recorded molecular function [no data found: GO_REF:0000015]
- Csmd1 acts causally upstream of or within startle response [mutant phenotype: PMID 24244513]
- Csmd1 acts causally upstream of or within male gonad development [mutant phenotype: PMID 31604923]
- Csmd1 acts causally upstream of or within oviduct epithelium development [genetic interaction: PMID 31604923]
- Csmd1 acts causally upstream of or within conditioned place preference [mutant phenotype: PMID 26171607]
- Csmd1 acts causally upstream of or within mammary gland branching involved in pregnancy [mutant phenotype: PMID 31604923]
- Csmd1 acts causally upstream of or within memory [mutant phenotype: PMID 26171607]
- Csmd1 acts causally upstream of or within female gonad development [mutant phenotype: PMID 31604923]
Other statements:
- Csmd1 has no recorded location [no data found: GO_REF:0000015]